MGST2 (microsomal glutathione S-transferase 2)
Signalling relations curated in SPIKE. Organism: Homo sapiens.

Upstream: MYC activates (+) MGST2 by transcription regulation. MYC putative target genes [Zeller 2006, PMID 17093053]